(+)-dehydrodiconiferyl acid + 2 a quinone + H2O = (+)-dehydrodiconiferyl acid carboxylate + 2 a quinol + H(+)
Rhea reaction RHEA:49864

Left side:
- (+)-dehydrodiconiferyl acid [ent-glycosmisate]: CHEBI:131937; formula C20H19O7, charge -1; SMILES COc1cc([C@H]2Oc3c(OC)cc(/C=C/C(=O)[O-])cc3[C@@H]2CO)ccc1O
- H2O [water]: CHEBI:15377; formula H2O, charge 0; SMILES O
- 2 x a quinone [1,4-benzoquinones]: CHEBI:132124; formula C6O2R4, charge 0; SMILES [1*]C1=C([2*])C(=O)C([3*])=C([4*])C1=O
Right side:
- (+)-dehydrodiconiferyl acid carboxylate [(+)-DCA-CC(2−)]: CHEBI:131935; formula C20H16O8, charge -2; SMILES COc1cc([C@H]2Oc3c(OC)cc(/C=C/C(=O)[O-])cc3[C@@H]2C(=O)[O-])ccc1O
- H(+) [hydron]: CHEBI:15378; formula H, charge 1; SMILES [H+]
- 2 x a quinol [hydroquinones]: CHEBI:24646; formula C6H2O2R4, charge 0; SMILES [1*]c1c([2*])c(O)c([3*])c([4*])c1O
Reaction SMILES (left to right): COC1=CC([C@H]2OC3=C(OC)C=C(/C=C/C(=O)[O-])C=C3[C@@H]2CO)=CC=C1O.[1*]C1=C([2*])C(=O)C([3*])=C([4*])C1=O.[1*]C1=C([2*])C(=O)C([3*])=C([4*])C1=O.[H]O[H]>>COC1=CC([C@H]2OC3=C(OC)C=C(/C=C/C(=O)[O-])C=C3[C@@H]2C(=O)[O-])=CC=C1O.[1*]C1=C(O)C([4*])=C([3*])C(O)=C1[2*].[1*]C1=C(O)C([4*])=C([3*])C(O)=C1[2*].[H+]
Status: approved, chemically balanced.
Cross-references: MetaCyc RXN-18025
Comment: Multi-step reaction: RHEA:49868 and RHEA:49872.

Literature: PMID:26362985
